Reaction: aerobactin + Fe(3+) = Aerobactin
Not balanced or not checked.

The same reaction in each source database:
- ModelSEED: Fe+3 + aerobactin minus Fe3 = Aerobactin

Names: aerobactin Fe-loading reaction (spontaneous); ARBTNexs

Source identifiers: ModelSEED rxn08144
MetaNetX MNXR190709
